ZNF434: innate immunity interactions
Curated in InnateDB. Organism: Homo sapiens.

SCAND1 interacts with ZNF434 (physical association). two hybrid pooling approach, PMID 16189514; anti tag coimmunoprecipitation, epithelial cell, embryonic kidney cell line, PMID 26186194
ZNF434 interacts with CTH (physical association). anti tag coimmunoprecipitation, epithelial cell, embryonic kidney cell line, PMID 26186194
ZNF434 interacts with HSPA8 (physical association). anti tag coimmunoprecipitation, epithelial cell, embryonic kidney cell line, PMID 26186194
ZNF434 interacts with PGBD1 (physical association). anti tag coimmunoprecipitation, epithelial cell, embryonic kidney cell line, PMID 26186194
ZNF434 interacts with SCAND3 (physical association). anti tag coimmunoprecipitation, epithelial cell, embryonic kidney cell line, PMID 26186194
ZNF434 interacts with TES (physical association). anti tag coimmunoprecipitation, epithelial cell, embryonic kidney cell line, PMID 26186194
ZNF434 interacts with UBR3 (physical association). anti tag coimmunoprecipitation, epithelial cell, embryonic kidney cell line, PMID 26186194
ZNF434 interacts with ZKSCAN1 (physical association). anti tag coimmunoprecipitation, epithelial cell, embryonic kidney cell line, PMID 26186194
ZNF434 interacts with ZKSCAN3 (physical association). anti tag coimmunoprecipitation, epithelial cell, embryonic kidney cell line, PMID 26186194
ZNF434 interacts with ZKSCAN4 (physical association). anti tag coimmunoprecipitation, epithelial cell, embryonic kidney cell line, PMID 26186194
ZNF434 interacts with ZNF174 (physical association). anti tag coimmunoprecipitation, epithelial cell, embryonic kidney cell line, PMID 26186194
ZNF434 interacts with ZNF192 (physical association). anti tag coimmunoprecipitation, epithelial cell, embryonic kidney cell line, PMID 26186194
ZNF434 interacts with ZNF197 (physical association). anti tag coimmunoprecipitation, epithelial cell, embryonic kidney cell line, PMID 26186194
ZNF434 interacts with ZNF213 (physical association). anti tag coimmunoprecipitation, epithelial cell, embryonic kidney cell line, PMID 26186194
ZNF434 interacts with ZNF232 (physical association). anti tag coimmunoprecipitation, epithelial cell, embryonic kidney cell line, PMID 26186194
ZNF434 interacts with ZNF24 (physical association). two hybrid array, PMID 19060904; two hybrid pooling approach, PMID 19060904; two hybrid pooling approach, PMID 16189514; anti tag coimmunoprecipitation, epithelial cell, embryonic kidney cell line, PMID 26186194
ZNF434 interacts with ZNF394 (physical association). anti tag coimmunoprecipitation, epithelial cell, embryonic kidney cell line, PMID 26186194
ZNF434 interacts with ZNF397 (physical association). anti tag coimmunoprecipitation, epithelial cell, embryonic kidney cell line, PMID 26186194
ZNF434 interacts with ZNF444 (physical association). anti tag coimmunoprecipitation, epithelial cell, embryonic kidney cell line, PMID 26186194
ZNF434 interacts with ZNF446 (physical association). anti tag coimmunoprecipitation, epithelial cell, embryonic kidney cell line, PMID 26186194
ZNF434 interacts with ZSCAN16 (physical association). anti tag coimmunoprecipitation, epithelial cell, embryonic kidney cell line, PMID 26186194
ZNF434 interacts with ZSCAN18 (physical association). anti tag coimmunoprecipitation, epithelial cell, embryonic kidney cell line, PMID 26186194
ZNF434 interacts with ZSCAN20 (physical association). anti tag coimmunoprecipitation, epithelial cell, embryonic kidney cell line, PMID 26186194
ZNF434 interacts with ZSCAN21 (physical association). anti tag coimmunoprecipitation, epithelial cell, embryonic kidney cell line, PMID 26186194
ZNF434 interacts with ZSCAN22 (physical association). anti tag coimmunoprecipitation, epithelial cell, embryonic kidney cell line, PMID 26186194
ZNF434 interacts with ZSCAN23 (physical association). anti tag coimmunoprecipitation, epithelial cell, embryonic kidney cell line, PMID 26186194
ZNF434 interacts with ZSCAN29 (physical association). anti tag coimmunoprecipitation, epithelial cell, embryonic kidney cell line, PMID 26186194
ZNF434 interacts with ZSCAN30 (physical association). anti tag coimmunoprecipitation, epithelial cell, embryonic kidney cell line, PMID 26186194